PAGE4 (Homo sapiens): relations recorded in PhosphoSitePlus

PAGE4 has its phosphorylation controlled by CLK2 [PMID 23186163, 23312004, 24559171, 24719451, 26242913, 28289210]; HIPK1 [PMID 23186163, 23312004, 24559171, 24719451, 26242913, 28289210].